A lipid-related gene of Danio rerio (LIPID MAPS Proteome Database).

Function: Mediates feedback control of cholesterol synthesis.
Similarity: Belongs to the INSIG family.
GO process: cholesterol metabolic process (IEA)
GO component: integral component of membrane (IEA)
Domains: Insulin-induced gene 1 protein; Insulin-induced protein family

The entry described above is insig1, insulin induced gene 1 (Danio rerio).